Target: ARPP19
Organism: Homo sapiens
Identifier: P56211
Protein name: cAMP-regulated phosphoprotein 19

Regulation collected from pathway and interaction resources:
- MASTL (Serine/threonine-protein kinase greatwall) activates ARPP19 [PhosphoSite, REACH, Reactome, SIGNOR, Sparser; PMID 21164014, 26872783, 32085646, 33758202, 33842550]
- MAST3 (Microtubule-associated serine/threonine-protein kinase 3) acts on ARPP19 [PhosphoSite, REACH, Sparser; PMID 28167675, 21904525, 30449657, 33842550]
- Signalling regulators without a cited paper, each acts on ARPP19: PRKACA [PhosphoSite, iPTMnet]; PRKG1 [PhosphoSite]
- Phosphorylation at Ser46 by MAST3 [PhosphoSite, REACH, Sparser; PMID 21904525, 28167675, 30449657, 33842550]
- Phosphorylation at Ser62 by MASTL [PhosphoSite, REACH, Reactome, SIGNOR, Sparser; PMID 21164014, 26872783, 32085646, 33842550]
- Phosphorylation at Ser104 by PRKACA [PhosphoSite]; PRKG1 [PhosphoSite]
- Binding partners, no direction known: IKBKG [InnateDB, Lit-BM-17; PMID 20098747]

Intercellular roles and location: intracellular